Schematic time-course changes in cellular processes in phosphorylase liver isoform knockdown (shPYGL) and control (shControl) U87MG glioblastoma (GBM) cells following high dose ionising radiation (IR)
Liver glycogen phosphorylase is upregulated in glioblastoma and provides a metabolic vulnerability to high dose radiation. Christos E. Zois, et al. Cell Death Dis. 2022 Jun;13(6):573. PMC9240045, F7

PYGB Glycogen phosphorylase brain isoform, PYGM Glycogen phosphorylase muscle isoform, PYGL Glycogen phosphorylase liver isoform, GAA alpha-acid glucosidase, GYS1 Glycogen Synthase 1, GBE1 Glycogen branching enzyme 1, AMPK AMP-activated protein kinase, β-gal β-galactosidase, PPP Pentose phosphate pathway, OCR Oxygen consumption rate, ECAR Extracellular acidification rate. (Figure created with BioRender.com).

Possible Homo sapiens genes, matched automatically to the figure's text: PYGM, PYGB, PYGL, GAA, GYS1, GBE1
Possible Mus musculus genes, matched automatically to the figure's text: Pygm, Pygb, Pygl, Gaa, Gys1, Gbe1
